Regulon: YfmP regulon
Organism: Bacillus cereus ATCC 14579
Source: RegPrecise 3
Regulator type: Transcription factor
Regulation mode: repressor
Size: 2 genes in 1 operons
Method: comparative genomics reconstruction; positions are relative to the first gene's start codon
Biological process: Metal efflux
Regulator family: MerR
Regulator locus tag: BC5373
Regulog: YfmP - Bacillales

Regulated operons:
- yfmP-yfmO. Site: AAGTTAACGTTAACGTAAAATG at -50 (score 6.5). Genes: yfmP (BC5373): transcriptional regulator of metal efflux transporter expression, MerR family; yfmO (BC5372): Metal efflux transporter, MFS_1 family.
